Caption: Cellular mechanisms of n-3 PUFA on skeletal muscles. n-3 PUFA displaces n-6 PUFA on membranes, resulting in less inflammatory mediators production, and produces pro-resolution mediators. It also reduces cyclooxygenase production through the inhibition of nuclear factor kappa B (NF-κB). Decreased inflammation leads to decreased muscle protein breakdown. NF-κB inhibition also suppresses the ubiquitin-proteasome system through the downregulation of the muscle ring finger-1 (MuRF-1) gene. n-3 PUFA activates the mTORC-1 signaling pathway, stimulating muscle protein synthesis by phosphorylation of involving protein kinases. n-3 PUFA increases amino acid transporter expressions, allowing more substrates for protein synthesis. n-3 PUFA improves mitochondrial function and reduces free radicle production, which leads to muscle breakdown. mTORC-1 = Mechanistic target of rapamycin complex 1; MuRF-1 = muscle ring finger-1; NF-κB = Nuclear factor kappa B; n-3 PUFA = omega-3 polyunsaturated fatty acid; PPAR-γ = peroxisome proliferator-activated receptor gamma.
Paper: The Effect of Omega-3 Fatty Acids on Sarcopenia: Mechanism of Action and Potential Efficacy. Atiporn Therdyothin, et al. Mar Drugs. 2023 Jul;21(7):399. PMC10381755, F2
Pathway figure: Effect of Omega-3 Fatty Acids on Sarcopenia: Mechanism of Action and Potential Efficacy
